EC 3.4.22.51: cruzipain (BRENDA) (part 3 of 5)
Reaction: broad endopeptidase specificity similar to that of cathepsin L

Inhibitors (-) (continued):
- 5-[4-(N-furyl-N'-phenyl)amidinopiperazin-1-ylmethyl]benzo[1,2-c]1,2,5-oxadiazole N-oxide; Trypanosoma cruzi [Merlino 2012]
- 5-[4-(N-phenyl-N'-phenylethyl)amidinopiperazin-1-yl methyl]benzo[1,2-c]1,2,5-oxadiazole N-oxide; Trypanosoma cruzi [Merlino 2012]
- 5-chloro-1-(4-chlorobenzyl)-1H-indole-2,3-dione (IC50: 0.006 mM); Trypanosoma cruzi [Chiyanzu 2003]
- 5-fluoro-1H-indole-2,3-dione (IC50: 0.03 mM); Trypanosoma cruzi [Chiyanzu 2003]
- 6-[(E)-2-(phenylsulfonyl)ethenyl]-2,1,3-benzoxadiazole 1-oxide; Trypanosoma cruzi [Merlino 2012]
- [(2Z)-2-[(2Z)-(2-fluorobenzylidene)hydrazinylidene]-4-oxo-1,3-thiazolidin-5-yl]acetic acid (6% inhibition at 0.1 mM inhibitor and 140 nM enzyme); Trypanosoma cruzi [Pizzo 2011]
- [(2Z)-2-[(2Z)-(4-chlorobenzylidene)hydrazinylidene]-4-oxo-1,3-thiazolidin-5-yl]acetic acid (11% inhibition at 0.1 mM inhibitor and 140 nM enzyme); Trypanosoma cruzi [Pizzo 2011]
- [(2Z)-2-[(2Z)-(4-methoxybenzylidene)hydrazinylidene]-4-oxo-1,3-thiazolidin-5-yl]acetic acid (38% inhibition at 0.1 mM inhibitor and 140 nM enzyme); Trypanosoma cruzi [Pizzo 2011]
- [(2Z)-2-[(2Z)-(4-nitrobenzylidene)hydrazinylidene]-4-oxo-1,3-thiazolidin-5-yl]acetic acid (4% inhibition at 0.1 mM inhibitor and 140 nM enzyme); Trypanosoma cruzi [Pizzo 2011]
- [(2Z)-4-oxo-2-[(2Z)-(thiophen-2-ylmethylidene)hydrazinylidene]-1,3-thiazolidin-5-yl]acetic acid (34% inhibition at 0.1 mM inhibitor and 140 nM enzyme); Trypanosoma cruzi [Pizzo 2011]
- [(S)-1-carboxy-2-phenylethyl]-carbamoyl-L-Arg-L-Val-arginal; Trypanosoma cruzi [Cazzulo 1997]
- aceto[2,6-bis[(butylthio-jS)methyl]phenyl-kappaC]-,(SP-4-3)-palladium(II); Trypanosoma cruzi [Fricker 2008]
- alpha2-Macroglobulin (40% inhibition at a 1:1 ratio of cruzipain and alpha2-macroglobulin); Trypanosoma cruzi [Ramos 2002]
- Amphotericin B; Trypanosoma cruzi [Merlino 2012]
- antipain; Trypanosoma cruzi [Uehara 2012]
- azocasein (substrate inhibition); Trypanosoma cruzi [Salvati 2001]
- benznidazole (presents 80% inhibitory activity against amastigotes in LLC-MK2 cell culture infected with amastigote and trypomastigote forms of the parasite, leads to parasite recrudescence in trypomastigotes on the 15th day at 0.01 mM); Trypanosoma cruzi [Trossini 2010a]
- benzofuroxan-5-carboxaldehyde thiosemicarbazone (0.1 mM, 7% of inhibition); Trypanosoma cruzi [Porcal 2008]
- benzoyl-Tyr-Ala-chloromethyl ketone (first quantum mechanics/molecular mechanics studies show that benzoyl-Tyr-Ala-chloromethyl ketone is a good candidate for the development of a proper inhibitor of cruzain, which in turn can be used in the treatment of Chagas desease); Trypanosoma cruzi [Arafet 2015]
- benzoyl-Tyr-Ala-fluoromethyl ketone; Trypanosoma cruzi [Arafet 2015]
- benzyl 5-chloro-2,3-dioxoindoline-1-carboxylate (IC50: 0.08 mM); Trypanosoma cruzi [Chiyanzu 2003]
- benzyloxycarbonyl-Phe-Ala-fluoromethylketone; Trypanosoma cruzi [Cazzulo 1997, McGrath 1995]
- benzyloxycarbonyl-Phe-Arg-aminomethyl coumarin (substrate inhibition); Trypanosoma cruzi [Salvati 2001]
- biotin-Phe-Ala-fluoromethylketone; Trypanosoma cruzi [McGrath 1995]
- Bnz; Trypanosoma cruzi [Merlino 2012]
- captopril; Trypanosoma cruzi [Scharfstein 2008]
- chagasin; Trypanosoma cruzi [Scharfstein 2008, dos Reis 2008, SantAnna 2008, Uehara 2012]
- chagasin mutant delta T31-T32; Trypanosoma cruzi [dos Reis 2008]
- chagasin mutant P30A; Trypanosoma cruzi [dos Reis 2008]
- chagasin mutant T31A; Trypanosoma cruzi [dos Reis 2008]
- chagasin mutant T31A/T32A; Trypanosoma cruzi [dos Reis 2008]
- chagasin mutant T31S; Trypanosoma cruzi [dos Reis 2008]
- chagasin mutant T31V; Trypanosoma cruzi [dos Reis 2008]
- chagasin mutant T31Y; Trypanosoma cruzi [dos Reis 2008]
- chagasin mutant T32A; Trypanosoma cruzi [dos Reis 2008]
- chagasin mutant T32E; Trypanosoma cruzi [dos Reis 2008]
- chagasin mutant T32S; Trypanosoma cruzi [dos Reis 2008]
- chagasin mutant T32V; Trypanosoma cruzi [dos Reis 2008]
- chagasin mutant T32Y; Trypanosoma cruzi [dos Reis 2008]
- chagasin mutant W93A; Trypanosoma cruzi [dos Reis 2008]
- chagasin mutant Y89F; Trypanosoma cruzi [dos Reis 2008]
- chagasin mutant Y89S; Trypanosoma cruzi [dos Reis 2008]
- chicken cystatin; Trypanosoma cruzi [Cazzulo 1997]
- chloro[2,2'-(thio-kappaS)bis[ethanethiolato-kappaS]] oxorhenium(V); Trypanosoma cruzi [Fricker 2008]
- chymostatin; Trypanosoma cruzi [Cazzulo 1997]
- cystatin; Trypanosoma cruzi [Uehara 2012]
- diaceto[2-[(2-pyridinyl-kappaN)methyl]-phenyl-kappaC]Au(III)-,(SP-4-3); Trypanosoma cruzi [Fricker 2008]
- E-64; Trypanosoma cruzi, Trypanosoma rangeli [Duschak 2003, Ortiz 2009, Borchhardt 2010, Merlino 2012, Uehara 2012]
- E-64 (complete inhibition at 0.1 mM inhibitor and 140 nM enzyme); Trypanosoma cruzi [Pizzo 2011]
- guanidine hydrochloride (activates at low concentrations but inhibits above 2 M); Trypanosoma cruzi [Cazzulo 1990]
- heparan sulfate; Trypanosoma cruzi [Lima 2002]
- Human cystatin C; Trypanosoma cruzi [Cazzulo 1997]
- hydroxymethylnitrofurazone (presents 100% inhibitory activity against amastigotes in LLC-MK2 cell culture infected with amastigote and trypomastigote forms of the parasite, leads to complete inhibition in trypomastigotes at 0.005 mM); Trypanosoma cruzi [Trossini 2010a]
- iodoacetamide; Trypanosoma cruzi [Uehara 2012]
- K11777; Trypanosoma cruzi [Zhai 2018]
- K11777 (the chemotherapeutical drug targets the major cysteine protease cruzain and disrupts amastigote intracellular development. The mechanism of drug resistance, in primary epimastigotes, is due to secretion of inactive, unprocessed cruzain); Trypanosoma cruzi [Doyle 2011]
- KSCN (activates at low concentrations but inhibits above 1 M); Trypanosoma cruzi [Cazzulo 1990]
- L-kininogen; Trypanosoma cruzi [Cazzulo 1997]
- L-kininogen (high molecular weight kininogen, inhibition decreases 10fold in presence of 0.1 mM heparan sulfate); Trypanosoma cruzi [Lima 2002]
- L-trans-epoxysuccinylleucylamido(4-guanidino)butane; Trypanosoma congolense [Lalmanach 2002]
- L-trans-epoxysuccinylleucylamido(4-guanidino)butane (strong inhibitor); Trypanosoma cruzi [Cazzulo 1990]
- leupeptin; Trypanosoma cruzi, Trypanosoma congolense [Cazzulo 1997, Lalmanach 2002, Uehara 2012]
- leupeptin (1 microM); Trypanosoma cruzi [Pereira 2009]
- methyl (2E)-[(2Z)-2-[(2Z)-(4-chlorobenzylidene)hydrazinylidene]-3-methyl-4-oxo-1,3-thiazolidin-5-ylidene]ethanoate (75% inhibition at 0.1 mM inhibitor and 140 nM enzyme); Trypanosoma cruzi [Pizzo 2011]
- methyl (2E)-[(2Z)-2-[(2Z)-(4-methoxybenzylidene)hydrazinylidene]-3-methyl-4-oxo-1,3-thiazolidin-5-ylidene]ethanoate (71% inhibition at 0.1 mM inhibitor and 140 nM enzyme); Trypanosoma cruzi [Pizzo 2011]
- methyl (2E)-[(2Z)-2-[(2Z)-(4-methoxybenzylidene)hydrazinylidene]-4-oxo-1,3-thiazolidin-5-ylidene]ethanoate (7% inhibition at 0.1 mM inhibitor and 140 nM enzyme); Trypanosoma cruzi [Pizzo 2011]
- methyl (2E)-[(2Z)-3-methyl-4-oxo-2-[(2Z)-[4-(trifluoromethyl)benzylidene]hydrazinylidene]-1,3-thiazolidin-5-ylidene]ethanoate (65% inhibition at 0.1 mM inhibitor and 140 nM enzyme); Trypanosoma cruzi [Pizzo 2011]
- N'-(furan-2-ylmethyl)-N-phenylpiperazine-1-carboximidamide (10% inhibition at 0.1 mM, at pH 5.3, temperature not specified in the publication); Trypanosoma cruzi [Merlino 2012]
- N'-[(E)-(2,6-dichlorophenyl)methylidene]-3,4,5-trimethoxybenzohydrazide; Trypanosoma cruzi [Borchhardt 2010]
- N'-[(E)-(4-bromophenyl)methylidene]-3,4,5-trimethoxybenzohydrazide; Trypanosoma cruzi [Borchhardt 2010]
- N'-benzyl-N-phenylpiperazine-1-carboximidamide (5.4% inhibition at 0.1 mM, at pH 5.3, temperature not specified in the publication); Trypanosoma cruzi [Merlino 2012]
- N,N'-diphenylpiperazine-1-carboximidamide (6.3% inhibition at 0.1 mM, at pH 5.3, temperature not specified in the publication); Trypanosoma cruzi [Merlino 2012]
- N-(1-cyanocyclopropyl)-Nalpha-(phenylacetyl)-L-phenylalaninamide (pKi: 6.4 (-log(Ki/M))); Trypanosoma cruzi [Cianni 2018]
- N-(1-cyanocyclopropyl)-Nalpha-[(4-fluorophenyl)acetyl]-L-phenylalaninamide (pKi: 6.3 (-log(Ki/M))); Trypanosoma cruzi [Cianni 2018]
- N-(1-cyanocyclopropyl)-Nalpha-[(4-hydroxyphenyl)acetyl]-L-phenylalaninamide (pKi: 7.0 (-log(Ki/M))); Trypanosoma cruzi [Cianni 2018]
- N-(1-cyanocyclopropyl)-Nalpha-[(4-iodophenyl)acetyl]-L-phenylalaninamide (pKi: 7.2 (-log(Ki/M))); Trypanosoma cruzi [Cianni 2018]
- N-(1-cyanocyclopropyl)-Nalpha-[(4-methylphenyl)acetyl]-L-phenylalaninamide (pKi: 6.6 (-log(Ki/M))); Trypanosoma cruzi [Cianni 2018]
- N-(1-cyanocyclopropyl)-Nalpha-[(pyridin-4-yl)acetyl]-L-phenylalaninamide (pKi: 5.9 (-log(Ki/M))); Trypanosoma cruzi [Cianni 2018]
- N-(1-cyanocyclopropyl)-Nalpha-[[4-(trifluoromethyl)phenyl]acetyl]-L-phenylalaninamide (pKi: 6.6 (-log(Ki/M))); Trypanosoma cruzi [Cianni 2018]
- N-(4-([(2Z)-2-(4-bromophenyl)-2-(2-carbamothioylhydrazinylidene)ethyl]oxy)phenyl)acetamide (0.05 mM, 80.7% inhibition, 23°C, pH 5.5); Trypanosoma cruzi [Espindola 2015]
- N-[4-methyl-3-(piperidin-1-ylsulfonyl)phenyl]-4-oxo-4-(3-phenyl-4,5-dihydro-1H-pyrazol-1-yl)butanamide (weak inhibitor shows trypanocidal activity, against bloodstream trypomastigotes the LC50 value is greater than 0.250 mM); Trypanosoma cruzi [Herrera-Mayorga 2019]
- N-carbobenzoxy-FA-diazomethylketone (inhibition in vivo); Trypanosoma cruzi [Cazzulo 1997]
- N-carbobenzoxy-FF-diazomethylketone (inhibition in vivo); Trypanosoma cruzi [Cazzulo 1997]
- N-carbobenzoxy-FK-acyloxymethylketone (inhibition in vivo); Trypanosoma cruzi [Cazzulo 1997]
- N-carbobenzoxy-VVR-4-nitroanilide (strong substrate inhibition); Trypanosoma cruzi [Cazzulo 1997]
- N-methyl-2-[(2Z)-3-methyl-4-oxo-2-[(2Z)-[4-(trifluoromethyl)benzylidene]hydrazinylidene]-1,3-thiazolidin-5-yl]acetamide (27% inhibition at 0.1 mM inhibitor and 140 nM enzyme); Trypanosoma cruzi [Pizzo 2011]
- N-methyl-2-[(2Z)-4-oxo-2-[(2Z)-(2-sulfanylbenzylidene)hydrazinylidene]-1,3-thiazolidin-5-yl]acetamide (27% inhibition at 0.1 mM inhibitor and 140 nM enzyme); Trypanosoma cruzi [Pizzo 2011]
- N-phenyl benzofuroxan-5-carboxaldehyde thiosemicarbazone; Trypanosoma cruzi [Porcal 2008]
- N-phenyl-N'-(2-phenylethyl)piperazine-1-carboximidamide (3.2% inhibition at 0.1 mM, at pH 5.3, temperature not specified in the publication); Trypanosoma cruzi [Merlino 2012]
- N4-allyl benzofuroxan-5-carboxaldehyde thiosemicarbazone (0.1 mM, 36% of inhibition); Trypanosoma cruzi [Porcal 2008]
- Nalpha-[(2R,3E)-2-benzyl-4-(phenylsulfonyl)but-3-enoyl]-N-(morpholin-4-ylcarbonyl)-L-phenylalaninamide; Trypanosoma cruzi [Chen 2008]
- Nalpha-[(2R,3E)-2-benzyl-4-(phenylsulfonyl)but-3-enoyl]-N-[(4-methylpiperazin-1-yl)carbonyl]-L-phenylalaninamide; Trypanosoma brucei rhodesiense, Trypanosoma cruzi [Chen 2008]
- Nalpha-[(3-chlorophenyl)acetyl]-N-(1-cyanocyclopropyl)-L-phenylalaninamide (pKi: 6,4 (-log(Ki/M)); pKi: 6.6 (-log(Ki/M))); Trypanosoma cruzi [Cianni 2018]
- Nalpha-[(4-bromophenyl)acetyl]-N-(1-cyanocyclopropyl)-L-phenylalaninamide (pKi: 6.9 (-log(Ki/M))); Trypanosoma cruzi [Cianni 2018]
- Nalpha-[(4-chlorophenyl)acetyl]-N-(1-cyanocyclopropyl)-L-phenylalaninamide (pKi: 7.2 (-log(Ki/M))); Trypanosoma cruzi [Cianni 2018]
- Nfx; Trypanosoma cruzi [Merlino 2012]
- nifurtimox (25 microM); Trypanosoma cruzi [Romeiro 2009]
- nitrofurazone (a 5-nitro-2-furfurylidenesemicarbazone, presents 90% inhibitory activity against amastigotes in LLC-MK2 cell culture infected with amastigote and trypomastigote forms of the parasite, leads to parasite recrudescence in trypomastigotes on the 15th day at 0.005 mM); Trypanosoma cruzi [Trossini 2010a]
- pregnancy zone protein (50% inhibition at a 1:1 ratio of cruzipain and pregnancy zone protein); Trypanosoma cruzi [Ramos 2002]
- primaquine (active against cruzipain, design of selective prodrugs Lys-Arg-primaquine, Phe-Ala-primaquine, and Phe-Arg-primaquine to be cleaved by the enzyme in vivo and selectively inhibiting it, overview); Trypanosoma cruzi [Trossini 2010b]
- propeptide of cruzipain (PCZ, is also a good inhibitor of brucipain from Trypanosoma brucei. The propeptide of cruzipain does not inhibit human cathepsins S, K or B or papain at the tested concentrations, and moderately inhibits human cathepsin V. Human cathepsin F is very efficiently inhibited (Ki of 32 picomol/L)); Trypanosoma cruzi [Reis 2007]
- Stefin A; Trypanosoma cruzi [Cazzulo 1997]
- Stefin B; Trypanosoma cruzi [Cazzulo 1997]
- trans-epoxysuccinyl-L-leucylamido-(4-guanidino)butane; Trypanosoma cruzi [Porcal 2008]
- trans-epoxysuccinyl-L-leucylamido-(4-guanidino)butane (1 microM); Trypanosoma cruzi [Pereira 2009]
- trans-epoxysuccinyl-L-leucylamido-(4-guanidino)butane (irreversible inhibitor); Trypanosoma cruzi [Zanatta 2008]
- Triton X-100 (non-specific inhibition in the presence of 0.02% (v/v) Triton X-100); Trypanosoma cruzi [Merlino 2012]
- Urea (70% inhibition at 5 M); Trypanosoma cruzi [Cazzulo 1990]
- VS4; Trypanosoma cruzi [Merlino 2012]

Ki:
- Ki for cystatins and kininogens in the picomolar range; Trypanosoma congolense [Lalmanach 2002]
- 0.0000000076 mM for chagasin; Trypanosoma cruzi [dos Reis 2008]
- 0.000000011 mM for chagasin mutant T31S; Trypanosoma cruzi [dos Reis 2008]
- 0.000000011 mM for chagasin mutant T32E; Trypanosoma cruzi [dos Reis 2008]
- 0.000000016 mM for chagasin mutant T32A; Trypanosoma cruzi [dos Reis 2008]
- 0.000000016 mM for chagasin mutant T32Y; Trypanosoma cruzi [dos Reis 2008]
- 0.00000002 mM for chagasin mutant P30A; Trypanosoma cruzi [dos Reis 2008]
- 0.00000002 mM for chagasin mutant T32S; Trypanosoma cruzi [dos Reis 2008]
- 0.00000002 mM for chagasin mutant Y89F; Trypanosoma cruzi [dos Reis 2008]
- 0.000000025 mM for chagasin mutant Y89S; Trypanosoma cruzi [dos Reis 2008]
- 0.000000031 mM for chagasin mutant W93A; Trypanosoma cruzi [dos Reis 2008]
- 0.00000007 mM for chagasin mutant T31V; Trypanosoma cruzi [dos Reis 2008]
- 0.000000193 mM for chagasin mutant T32V; Trypanosoma cruzi [dos Reis 2008]
- 0.000000317 mM for chagasin mutant T31A; Trypanosoma cruzi [dos Reis 2008]
- 0.000000747 mM for chagasin mutant T31Y; Trypanosoma cruzi [dos Reis 2008]
- 0.000001065 mM for chagasin mutant T31A/T32A; Trypanosoma cruzi [dos Reis 2008]
- 0.000005868 mM for chagasin mutant deltaT31-T32; Trypanosoma cruzi [dos Reis 2008]
- 0.018 mM for propeptide of cruzipain (at pH 6.5 the propeptide of cruzipain inactivates cruzipain competitively); Trypanosoma cruzi [Reis 2007]
- 0.023 mM for benzyloxycarbonyl-Phe-Arg-aminomethyl coumarin (pH 4.5, 25°C); Trypanosoma cruzi [Salvati 2001]
- 0.027 mM for propeptide of cruzipain (at pH 6.0); Trypanosoma cruzi [Reis 2007]
- 0.034 mM for propeptide of cruzipain (at pH 7.0); Trypanosoma cruzi [Reis 2007]
- 0.0565 mM for propeptide of cruzipain (at pH 5.5); Trypanosoma cruzi [Reis 2007]
- 0.1 mM for benzyloxycarbonyl-Phe-Arg-aminomethyl coumarin (pH 8.5, 40°C); Trypanosoma cruzi [Salvati 2001]
- 0.2637 mM for propeptide of cruzipain (at pH5.0); Trypanosoma cruzi [Reis 2007]
- 0.48 mM for azocasein (pH 8.5, 40°C); Trypanosoma cruzi [Salvati 2001]
- 0.79 mM for azocasein (pH 4.5, 25°C); Trypanosoma cruzi [Salvati 2001]

IC50:
- 0.000004 mM for Nalpha-[(2R,3E)-2-benzyl-4-(phenylsulfonyl)but-3-enoyl]-N-[(4-methylpiperazin-1-yl)carbonyl]-L-phenylalaninamide; Trypanosoma cruzi [Chen 2008]
- 0.000008 mM for (2Z)-2-[1-(4-bromophenyl)-2-(3,4-dichlorophenoxy)ethylidene]hydrazine-1-carbothioamide (23°C, pH 5.5); Trypanosoma cruzi [Espindola 2015]
- 0.000015 mM for (2(1H)-pyridinethionato-kappaS2)[2,6-bis[(mercapto-KappaS)methyl]pyridine-kappaN1] oxorhenium(V); Trypanosoma cruzi [Fricker 2008]
- 0.000019 mM for (1E)-1-(3,4-dichlorophenyl)pentan-1-one thiosemicarbazone (IC50: 19 nM); Trypanosoma cruzi [Fujii 2005]
- 0.00003 mM for (1E)-1-(3,4-dichlorophenyl)propan-1-one thiosemicarbazone (IC50: 30 nM); Trypanosoma cruzi [Fujii 2005]
- 0.00003 mM for (1E,2E)-1-(3,4-dichlorophenyl)-3-phenylprop-2-en-1-one thiosemicarbazone (IC50: 30 nM); Trypanosoma cruzi [Fujii 2005]
- 0.00003 mM for (1Z)-1-(3,4-dichlorophenyl)-2-phenoxyethan-1-one thiosemicarbazone (IC50: 30 nM); Trypanosoma cruzi [Fujii 2005]
- 0.00003 mM for (E)-(3,4-dichlorophenyl)(2-phenylcyclopropyl)methanone thiosemicarbazone (IC50: 30 nM); Trypanosoma cruzi [Fujii 2005]
- 0.00004 mM for (1E)-1-(3,4-dichlorophenyl)-3-phenylpropan-1-one thiosemicarbazone (IC50: 40 nM); Trypanosoma cruzi [Fujii 2005]
- 0.00004 mM for (E)-(3,4-dichlorophenyl)(4-methylphenyl)methanone thiosemicarbazone (IC50: 40 nM); Trypanosoma cruzi [Fujii 2005]
- 0.00004 mM for chloro[2,2'-(thio-kappaS)bis[ethanethiolato-kappaS]] oxorhenium(V); Trypanosoma cruzi [Fricker 2008]
- 0.00007 mM for (2Z)-2-[1-(4-bromophenyl)-2-(3-chloro-4-fluorophenoxy)ethylidene]hydrazine-1-carbothioamide (23°C, pH 5.5); Trypanosoma cruzi [Espindola 2015]
- 0.00007 mM for aceto[2,6-bis[(butylthio-jS)methyl]phenyl-kappaC]-,(SP-4-3)-palladium(II); Trypanosoma cruzi [Fricker 2008]
- 0.00008 mM for (1E)-1-(3,4-dichlorophenyl)-2-phenylethan-1-one thiosemicarbazone (IC50: 80 nM); Trypanosoma cruzi [Fujii 2005]
- 0.0001 mM for Nalpha-[(2R,3E)-2-benzyl-4-(phenylsulfonyl)but-3-enoyl]-N-[(4-methylpiperazin-1-yl)carbonyl]-L-phenylalaninamide; Trypanosoma brucei rhodesiense [Chen 2008]
- 0.0002 mM for (3S,5R,11R)-N-benzyl-3-(2-methylpropyl)-2-oxo-11-[(E)-2-(phenylsulfonyl)ethenyl]-1,4-diazacycloundecane-5-carboxamide; Trypanosoma cruzi [Chen 2008]
- 0.00031 mM for (1E)-1-(3-bromophenyl)propan-1-one thiosemicarbazone (IC50: 310 nM); Trypanosoma cruzi [Fujii 2005]
- 0.00035 mM for (p-methoxyphenylthiolato-S)[2,6-bis[(mercapto-kappaS)methyl]pyridine-kappaN] oxorhenium(V); Trypanosoma cruzi [Fricker 2008]
- 0.0004 mM for (2Z)-2-[1-(4-bromophenyl)-2-(4-fluorophenoxy)ethylidene]hydrazine-1-carbothioamide (23°C, pH 5.5); Trypanosoma cruzi [Espindola 2015]
- 0.0006 mM for (2E)-2-[1-([1,1'-biphenyl]-4-yl)-2-(4-bromophenoxy)ethylidene]hydrazine-1-carbothioamide (23°C, pH 5.5); Trypanosoma cruzi [Espindola 2015]
- 0.0007 mM for diaceto[2-[(2-pyridinyl-kappaN)methyl]-phenyl-kappaC]Au(III)-,(SP-4-3); Trypanosoma cruzi [Fricker 2008]
- 0.002 mM for 1-(3-methoxybenzyl)-5-methyl-1H-indole-2,3-dione (IC50: 0.002 mM); Trypanosoma cruzi [Chiyanzu 2003]
- 0.0028 mM for 1-(biphenyl-2-ylmethyl)-5-methyl-1H-indole-2,3-dione (IC50: 0.0028 mM); Trypanosoma cruzi [Chiyanzu 2003]
- 0.003 mM for (E)-cyclohexyl(3,4-dichlorophenyl)methanone thiosemicarbazone (IC50: 3000 nM); Trypanosoma cruzi [Fujii 2005]
- 0.005 mM for (methanethiolato)[2,2'-(thio-kappaS)bis[ethanethiolato-kappaS]] oxorhenium (V); Trypanosoma cruzi [Fricker 2008]
- 0.006 mM for (3S,5R,11R)-N-benzyl-3-(2-methylpropyl)-2-oxo-11-[(E)-2-(phenylsulfonyl)ethenyl]-1,4-diazacycloundecane-5-carboxamide; Trypanosoma brucei rhodesiense [Chen 2008]
- 0.006 mM for 5-chloro-1-(4-chlorobenzyl)-1H-indole-2,3-dione (IC50: 0.006 mM); Trypanosoma cruzi [Chiyanzu 2003]
- 0.0077 mM for nifurtimox; Trypanosoma cruzi [Romeiro 2009]
- 0.008 mM for (3Z)-1H-indole-2,3-dione 3-thiosemicarbazone (IC50: 0.008 mM); Trypanosoma cruzi [Chiyanzu 2003]
- 0.009 mM for (3Z)-5-iodo-1H-indole-2,3-dione 3-thiosemicarbazone (IC50: 0.009 mM); Trypanosoma cruzi [Chiyanzu 2003]
- 0.01 mM for (3S,5R,10R)-N-benzyl-3-(2-methylpropyl)-2-oxo-10-[(E)-2-(phenylsulfonyl)ethenyl]-1,4-diazecane-5-carboxamide; Trypanosoma brucei rhodesiense [Chen 2008]
- 0.01 mM for (3S,5R,10R)-N-benzyl-3-(2-methylpropyl)-2-oxo-10-[(E)-2-(phenylsulfonyl)ethenyl]-1,4-diazecane-5-carboxamide (above 0.01 mM); Trypanosoma cruzi [Chen 2008]
- 0.0105 mM for (3Z)-5-chloro-7-methyl-1H-indole-2,3-dione 3-thiosemicarbazone (IC50: 0.0105 mM); Trypanosoma cruzi [Chiyanzu 2003]
- 0.0106 mM for hydroxymethylnitrofurazone (pH 6.5, 37°C); Trypanosoma cruzi [Trossini 2010a]
- 0.0159 mM for (E/Z)-N'-(2-hydroxybenzylidene)-3-phenylquinoxaline-2-hydrazide; Trypanosoma cruzi [Romeiro 2009]
- 0.016 mM for (3Z)-5,7-dimethyl-1H-indole-2,3-dione 3-thiosemicarbazone (IC50: 0.016 mM); Trypanosoma cruzi [Chiyanzu 2003]
- 0.02 mM for (2E)-1-(1,3-benzodioxol-5-yl)-3-(2,6-dichlorophenyl)-2-propen-1-one (pH 6.5, 22°C); Trypanosoma cruzi [Borchhardt 2010]
- 0.02 mM for (2E)-1-(3-bromo-2-hydroxy-4,6-dimethoxyphenyl)-3-(4-methoxyphenyl)prop-2-en-1-one (pH 6.5, 22°C); Trypanosoma cruzi [Borchhardt 2010]
- 0.02 mM for (2E)-3-(1,3-benzodioxol-5-yl)-1-(4-bromophenyl)prop-2-en-1-one (pH 6.5, 22°C); Trypanosoma cruzi [Borchhardt 2010]
- 0.02 mM for (3Z)-5-bromo-1H-indole-2,3-dione 3-thiosemicarbazone (IC50: 0.02 mM); Trypanosoma cruzi [Chiyanzu 2003]
- 0.02 mM for (E/Z)-N'-(2-hydroxybenzylidene)-3-methylquinoxaline-2-hydrazide; Trypanosoma cruzi [Romeiro 2009]
- 0.02-0.05 mM for (3Z)-5-methyl-1H-indole-2,3-dione 3-thiosemicarbazone (IC50: 0.02-0.05 mM); Trypanosoma cruzi [Chiyanzu 2003]
- 0.021 mM for (3Z)-5-chloro-1H-indole-2,3-dione 3-thiosemicarbazone (IC50: 0.021 mM); Trypanosoma cruzi [Chiyanzu 2003]
- 0.022 mM for (2E)-1-(1,3-benzodioxol-5-yl)-3-(thiophen-2-yl)-2-propen-1-one (pH 6.5, 22°C); Trypanosoma cruzi [Borchhardt 2010]
- 0.0228 mM for nitrofurazone (pH 6.5, 37°C); Trypanosoma cruzi [Trossini 2010a]
- 0.023 mM for (2E)-1-(1,3-benzodioxol-5-yl)-3-(5-methylfuran-2-yl)-2-propen-1-one (pH 6.5, 22°C); Trypanosoma cruzi [Borchhardt 2010]
- 0.025 mM for (2E)-1,3-di(naphthalen-2-yl)prop-2-en-1-one (pH 6.5, 22°C); Trypanosoma cruzi [Borchhardt 2010]
- 0.025 mM for (2E)-1-(1,3-benzodioxol-5-yl)-3-(1-naphthyl)-2-propen-1-one (pH 6.5, 22°C); Trypanosoma cruzi [Borchhardt 2010]
- 0.025 mM for (2E)-1-(1,3-benzodioxol-5-yl)-3-(2-chlorophenyl)-2-propen-1-one (pH 6.5, 22°C); Trypanosoma cruzi [Borchhardt 2010]
- 0.025 mM for (2E)-1-(2-naphthyl)-3-(2,6-dimethoxyphenyl)-2-propen-1-one (pH 6.5, 22°C); Trypanosoma cruzi [Borchhardt 2010]
- 0.025 mM for (2E)-1-(2-naphthyl)-3-(5-methylfuran-2-yl)-2-propen-1-one (pH 6.5, 22°C); Trypanosoma cruzi [Borchhardt 2010]
- 0.025 mM for (2E)-1-(4-hydroxy-1,3-benzodioxol-5-yl)-3-(2,4,5-trimethoxyphenyl)prop-2-en-1-one (pH 6.5, 22°C); Trypanosoma cruzi [Borchhardt 2010]
- 0.03 mM for (2E)-1-(3a,7a-dihydro-1,3-benzodioxol-5-yl)-3-(4-methylphenyl)prop-2-en-1-one (pH 6.5, 22°C); Trypanosoma cruzi [Borchhardt 2010]
- 0.03 mM for (2E)-3-(4-bromophenyl)-1-(3a,7a-dihydro-1,3-benzodioxol-5-yl)prop-2-en-1-one (pH 6.5, 22°C); Trypanosoma cruzi [Borchhardt 2010]
- 0.03 mM for (3Z)-5-nitro-1H-indole-2,3-dione 3-thiosemicarbazone (IC50: 0.03 mM); Trypanosoma cruzi [Chiyanzu 2003]
- 0.03 mM for 5-fluoro-1H-indole-2,3-dione (IC50: 0.03 mM); Trypanosoma cruzi [Chiyanzu 2003]
- 0.032 mM for 4-(benzofuroxan-5-ylmethyloxy)benzaldehyde amidinohydrazone; Trypanosoma cruzi [Porcal 2008]
- 0.035 mM for (2E)-1-(3a,7a-dihydro-1,3-benzodioxol-5-yl)-3-(4-methoxyphenyl)prop-2-en-1-one (pH 6.5, 22°C); Trypanosoma cruzi [Borchhardt 2010]
- 0.037 mM for (2E)-1-(2'-hydroxy,3'-bromo,4',6'-dimethoxyphenyl)-3-(1-naphthyl)-2-propen-1-one (pH 6.5, 22°C); Trypanosoma cruzi [Borchhardt 2010]
- 0.037 mM for (2E)-3-[4-(benzyloxy)-3-methoxyphenyl]-1-(2,4-dimethoxyphenyl)prop-2-en-1-one (pH 6.5, 22°C); Trypanosoma cruzi [Borchhardt 2010]
- 0.04 mM for 3,4,5-trimethoxy-N'-[(E)-naphthalen-1-ylmethylidene]benzohydrazide (pH 6.5, 22°C); Trypanosoma cruzi [Borchhardt 2010]
- 0.043 mM for 4-(benzofuroxan-5-ylmethyloxy)benzaldehyde thiosemicarbazone; Trypanosoma cruzi [Porcal 2008]
- 0.045 mM for (2E)-1-(3-bromo-2-hydroxy-4,6-dimethoxyphenyl)-3-(3-nitrophenyl)prop-2-en-1-one (pH 6.5, 22°C); Trypanosoma cruzi [Borchhardt 2010]
- 0.046 mM for (2E)-1-(1,3-benzodioxol-5-yl)-3-(4-buthoxyphenyl)-2-propen-1-one (pH 6.5, 22°C); Trypanosoma cruzi [Borchhardt 2010]
- 0.047 mM for (2E)-N'-(4'-buthoxybenzilidene)-3,4,5-trimethoxybenzohydrazide (pH 6.5, 22°C); Trypanosoma cruzi [Borchhardt 2010]
- 0.048 mM for (2E)-1-(2',4',5'-trimethoxyphenyl)-3-(1-naphthyl)-2-propen-1-one (pH 6.5, 22°C); Trypanosoma cruzi [Borchhardt 2010]
- 0.05 mM for (2E)-1-(1,3-benzodioxol-5-yl)-3-(3-methoxy-4-phenoxyphenyl)prop-2-en-1-one (pH 6.5, 22°C); Trypanosoma cruzi [Borchhardt 2010]
- 0.05 mM for (2E)-1-(3a,7a-dihydro-1,3-benzodioxol-5-yl)-3-(3,4,5-trimethoxyphenyl)prop-2-en-1-one (pH 6.5, 22°C); Trypanosoma cruzi [Borchhardt 2010]
- 0.05 mM for (2E)-1-(3a,7a-dihydro-1,3-benzodioxol-5-yl)-3-(3-methoxyphenyl)prop-2-en-1-one (pH 6.5, 22°C); Trypanosoma cruzi [Borchhardt 2010]
- 0.05 mM for (2E)-1-(3a,7a-dihydro-1,3-benzodioxol-5-yl)-3-phenylprop-2-en-1-one (pH 6.5, 22°C); Trypanosoma cruzi [Borchhardt 2010]
- 0.05 mM for (2E)-3-(1,3-benzodioxol-5-yl)-1-(naphthalen-2-yl)prop-2-en-1-one (pH 6.5, 22°C); Trypanosoma cruzi [Borchhardt 2010]
- 0.05 mM for (2E)-3-(4-fluorophenyl)-1-(naphthalen-2-yl)prop-2-en-1-one (pH 6.5, 22°C); Trypanosoma cruzi [Borchhardt 2010]
- 0.05 mM for (2E)-3-(4-methoxyphenyl)-1-(naphthalen-2-yl)prop-2-en-1-one (pH 6.5, 22°C); Trypanosoma cruzi [Borchhardt 2010]
- 0.05 mM for (2E)-N'-(3'-bromo-4'-hydroxy-5'-methoxybenzilidene)-3,4,5-trimethoxybenzohydrazide (pH 6.5, 22°C); Trypanosoma cruzi [Borchhardt 2010]
- 0.05 mM for (2E)-N'-(4'-hydroxy-5'-methoxybenzilidene)-3,4,5-trimethoxybenzohydrazide (pH 6.5, 22°C); Trypanosoma cruzi [Borchhardt 2010]
- 0.05 mM for N'-[(E)-(2,6-dichlorophenyl)methylidene]-3,4,5-trimethoxybenzohydrazide (pH 6.5, 22°C); Trypanosoma cruzi [Borchhardt 2010]
- 0.05035 mM for (5R)-5-(3,4-difluorophenyl)-3-[2-[(5S)-5-(furan-2-yl)-3-(4-methylphenyl)-4,5-dihydro-1H-pyrazol-1-yl]-2-oxoethyl]-5-methylimidazolidine-2,4-dione (23°C, pH 6.8); Trypanosoma cruzi [Herrera-Mayorga 2019]
- 0.055 mM for N'-[(E)-(4-bromophenyl)methylidene]-3,4,5-trimethoxybenzohydrazide (pH 6.5, 22°C); Trypanosoma cruzi [Borchhardt 2010]
- 0.05623 mM for 4-amino-6-methyl-3-([2-[(5R)-3-(naphthalen-2-yl)-5-phenyl-4,5-dihydro-1H-pyrazol-1-yl]-2-oxoethyl]sulfanyl)-1,2,4-triazin-5(4H)-one (23°C, pH 6.7); Trypanosoma cruzi [Herrera-Mayorga 2019]
- 0.06 mM for (2E)-3-(4-methoxyphenyl)-1-(naphthalen-2-yl)prop-2-en-1-one (pH 6.5, 22°C); Trypanosoma cruzi [Borchhardt 2010]
- 0.06 mM for 3,4,5-trimethoxy-N'-[(E)-(4-nitrophenyl)methylidene]benzohydrazide (pH 6.5, 22°C); Trypanosoma cruzi [Borchhardt 2010]
- 0.068 mM for 2-[(benzofuroxan-5-yl)methylene]-1-(2-hydroxybenzylidene)hydrazine; Trypanosoma cruzi [Porcal 2008]
- 0.073 mM for 2-[(benzofuroxan-5-yl)methylene]-1-(5-bromo-2-hydroxybenzylidene)hydrazine; Trypanosoma cruzi [Porcal 2008]
- 0.078 mM for N-phenyl benzofuroxan-5-carboxaldehyde thiosemicarbazone; Trypanosoma cruzi [Porcal 2008]
- 0.08 mM for 1-(2,5-dimethylbenzyl)-5-methyl-1H-indole-2,3-dione (IC50: 0.08 mM); Trypanosoma cruzi [Chiyanzu 2003]
- 0.08 mM for benzyl 5-chloro-2,3-dioxoindoline-1-carboxylate (IC50: 0.08 mM); Trypanosoma cruzi [Chiyanzu 2003]
- 0.082 mM for (2E)-1-(2'-hydroxy-3'-bromo-4',6'-dimethoxyphenyl)-3-(4-buthoxyphenyl)-2-propen-1- one (pH 6.5, 22°C); Trypanosoma cruzi [Borchhardt 2010]
- 0.08437 mM for 1-[(5R)-3,5-di(furan-2-yl)-4,5-dihydro-1H-pyrazol-1-yl]-2-([5-[(5S)-5-methyl-4,5,6,7-tetrahydro-1-benzothiophen-2-yl]-1,3,4-oxadiazol-2-yl]sulfanyl)ethanone (23°C, pH 6.6); Trypanosoma cruzi [Herrera-Mayorga 2019]
- 0.085 mM for 2-(N-4-chloro-benzylidenehydrazino)-4-trifluoromethyl-pyrimidine; Trypanosoma cruzi [Zanatta 2008]
- 0.09 mM for 1-benzyl-5-chloro-1H-indole-2,3-dione (IC50: 0.09 mM); Trypanosoma cruzi [Chiyanzu 2003]
- 0.09 mM for 1-benzyl-5-iodo-1H-indole-2,3-dione (IC50: 0.09 mM); Trypanosoma cruzi [Chiyanzu 2003]
- 0.1 mM for (2E)-1,3-bis(2,4,5-trimethoxyphenyl)prop-2-en-1-one (pH 6.5, 22°C); Trypanosoma cruzi [Borchhardt 2010]
- 0.1 mM for (2E)-1-(2',4',5'-trimethoxyphenyl)-3-(thiophen-2-yl)-2-propen-1-one (pH 6.5, 22°C); Trypanosoma cruzi [Borchhardt 2010]
- 0.1 mM for (2E)-1-(2,4-dimethoxyphenyl)-3-(2,4,5-trimethoxyphenyl)prop-2-en-1-one (pH 6.5, 22°C); Trypanosoma cruzi [Borchhardt 2010]
- 0.1 mM for (2E)-3-(1,3-benzodioxol-5-yl)-1-(2-hydroxyphenyl)prop-2-en-1-one (pH 6.5, 22°C); Trypanosoma cruzi [Borchhardt 2010]
- 0.1 mM for (2E)-3-(3-methoxyphenyl)-1-(2,4,5-trimethoxyphenyl)prop-2-en-1-one (pH 6.5, 22°C); Trypanosoma cruzi [Borchhardt 2010]
- 0.1 mM for 2-(N-2-methyl-benzylidenehydrazino)-4-trifluoromethyl-pyrimidine (above 0.1 mM); Trypanosoma cruzi [Zanatta 2008]
- 0.1 mM for 2-(N-2-methyl-benzylidenehydrazino)-6-methyl-4-trifluoromethyl-pyrimidine (above 0.1 mM); Trypanosoma cruzi [Zanatta 2008]
- 0.1 mM for 2-(N-4-chloro-benzylidenehydrazino)-6-methyl-4-trifluoro-methyl-pyrimidine (about 0.1 mM); Trypanosoma cruzi [Zanatta 2008]
- 0.1 mM for 2-(N-4-methoxy-benzylidenehydrazino)-4-trifluoromethyl-pyrimidine (above 0.1 mM); Trypanosoma cruzi [Zanatta 2008]
- 0.1 mM for 2-(N-4-methyl-benzylidenehydrazino)-4-trifluoromethyl-pyrimidine (above 0.1 mM); Trypanosoma cruzi [Zanatta 2008]
- 0.1 mM for 2-(N-4-nitro-benzylidenehydrazino)-4-trifluoromethylpyrimidine (about 0.1 mM); Trypanosoma cruzi [Zanatta 2008]
- 0.1 mM for 2-[(benzofuroxan-5-yl)methylene]-1-(4-hydroxybenzylidene)hydrazine; Trypanosoma cruzi [Porcal 2008]
- 0.1 mM for 4-(benzofuroxan-5-ylmethyloxy)benzaldehyde semicarbazone (above 0.1 mM); Trypanosoma cruzi [Porcal 2008]
- 0.1 mM for benzofuroxan-5-carboxaldehyde thiosemicarbazone (above 0.1 mM); Trypanosoma cruzi [Porcal 2008]
- 0.1 mM for N4-allyl benzofuroxan-5-carboxaldehyde thiosemicarbazone (above 0.1 mM); Trypanosoma cruzi [Porcal 2008]
- 0.15 mM for 2-(N-2-methoxy-benzylidenehydrazino)-6-methyl-4-trifluoromethyl-pyrimidine (above 0.15 mM); Trypanosoma cruzi [Zanatta 2008]

References:
[Cazzulo 1990] Cazzulo, J.J.; Cazzulo Franke, M.C.; Martinez, J.; Franke de Cazzulo, B.M. Some kinetic properties of a cysteine proteinase (cruzipain) from Trypanosoma cruzi (1990), Biochim. Biophys. Acta, 1037, 186-191.
[Cazzulo 1997] Cazzulo, J.J.; Stoka, V.; Turk, V. Cruzipain, the major cysteine proteinase from the protozoan parasite Trypanosoma cruzi (1997), Biol. Chem., 378, 1-10.
[Lalmanach 2002] Lalmanach, G.; Boulange, A.; Serveau, C.; Lecaille, F.; Scharfstein, J.; Gauthier, F.; Authie, E. Congopain from Trypanosoma congolense: drug target and vaccine candidate (2002), Biol. Chem., 383, 739-749.
[Lima 2002] Lima, A.P.C.A.; Almeida, P.C.; Tersariol, I.L.S.; Schmitz, V.; Schmaier, A.H.; Juliano, L.; Hirata, I.Y.; Muller-Esterl, W.; Chagas, J.R.; Scharfstein, J. Heparan sulfate modulates kinin release by Trypanosoma cruzi through the activity of cruzipain (2002), J. Biol. Chem., 277, 5875-5881.
[McGrath 1995] McGrath, M.E.; Eakin, A.E.; Engel, J.C.; McKerrow, J.H.; Craik, C.C.; Fletterick, R.J. The crystal structure of cruzain: a therapeutic target for Chagas' disease (1995), J. Mol. Biol., 247, 251-259.
[Ramos 2002] Ramos, A.M.; Duschak, V.G.; Gerez de Burgos, N.M.; Barboza, M.; Remedi, M.S.; Vides, M.A.; Chiabrando, G.A. Trypanosoma cruzi: cruzipain and membrane-bound cysteine proteinase isoform(s) interacts with human alpha2-macroglobulin and pregnancy zone protein (2002), Exp. Parasitol., 100, 121-130.
[Salvati 2001] Salvati, L.; Mattu, M.; Polticelli, F.; Tiberi, F.; Gradoni, L.; Venturini, G.; Bolognesi, M.; Ascenzi, P. Modulation of the catalytic activity of cruzipain, the major cysteine proteinase from Trypanosoma cruzi, by temperature and pH (2001), Eur. J. Biochem., 268, 3253-3258.
[Chiyanzu 2003] Chiyanzu, I.; Hansell, E.; Gut, J.; Rosenthal, P.J.; McKerrow, J.H.; Chibale, K. Synthesis and evaluation of isatins and thiosemicarbazone derivatives against cruzain, falcipain-2 and rhodesain (2003), Bioorg. Med. Chem. Lett., 13, 3527-3530.
[Fujii 2005] Fujii, N.; Mallari, J.P.; Hansell, E.J.; Mackey, Z.; Doyle, P.; Zhou, Y.M.; Gut, J.; Rosenthal, P.J.; McKerrow, J.H.; Guy, R.K. Discovery of potent thiosemicarbazone inhibitors of rhodesain and cruzain (2005), Bioorg. Med. Chem. Lett., 15, 121-123.
[Duschak 2003] Duschak, V.G.; Barboza, M.; Couto, A.S. Trypanosoma cruzi: partial characterization of minor cruzipain isoforms non-adsorbed to concanavalin A-Sepharose (2003), Exp. Parasitol., 104, 122-130.
[Reis 2007] Reis, F.C.; Costa, T.F.; Sulea, T.; Mezzetti, A.; Scharfstein, J.; Broemme, D.; Menard, R.; Lima, A.P. The propeptide of cruzipain--a potent selective inhibitor of the trypanosomal enzymes cruzipain and brucipain, and of the human enzyme cathepsin F (2007), FEBS J., 274, 1224-1234.
[Scharfstein 2008] Scharfstein, J.; Monteiro, A.C.; Schmitz, V.; Svensjoe, E. Angiotensin-converting enzyme limits inflammation elicited by Trypanosoma cruzi cysteine proteases: a peripheral mechanism regulating adaptive immunity via the innate kinin pathway (2008), Biol. Chem., 389, 1015-1024.
[Chen 2008] Chen, Y.T.; Lira, R.; Hansell, E.; McKerrow, J.H.; Roush, W.R. Synthesis of macrocyclic trypanosomal cysteine protease inhibitors (2008), Bioorg. Med. Chem. Lett., 18, 5860-5863.
[Zanatta 2008] Zanatta, N.; Amaral, S.S.; Dos Santos, J.M.; de Mello, D.L.; Fernandes, L.d.a..S.; Bonacorso, H.G.; Martins, M.A.; Andricopulo, A.D.; Borchhardt, D.M. Convergent synthesis and cruzain inhibitory activity of novel 2-(N-benzylidenehydrazino)-4-trifluoromethyl-pyrimidines (2008), Bioorg. Med. Chem., 16, 10236-10243.
[Porcal 2008] Porcal, W.; Hernandez, P.; Boiani, L.; Boiani, M.; Ferreira, A.; Chidichimo, A.; Cazzulo, J.J.; Olea-Azar, C.; Gonzalez, M.; Cerecetto, H. New trypanocidal hybrid compounds from the association of hydrazone moieties and benzofuroxan heterocycle (2008), Bioorg. Med. Chem., 16, 6995-7004.
[Romeiro 2009] Romeiro, N.C.; Aguirre, G.; Hernandez, P.; Gonzalez, M.; Cerecetto, H.; Aldana, I.; Perez-Silanes, S.; Monge, A.; Barreiro, E.J.; Lima, L.M. Synthesis, trypanocidal activity and docking studies of novel quinoxaline-N-acylhydrazones, designed as cruzain inhibitors candidates (2009), Bioorg. Med. Chem., 17, 641-652.
[dos Reis 2008] dos Reis, F.C.; Smith, B.O.; Santos, C.C.; Costa, T.F.; Scharfstein, J.; Coombs, G.H.; Mottram, J.C.; Lima, A.P. The role of conserved residues of chagasin in the inhibition of cysteine peptidases (2008), FEBS Lett., 582, 485-490.
[SantAnna 2008] SantAnna, C.; Parussini, F.; Lourenco, D.; de Souza, W.; Cazzulo, J.J.; Cunha-e-Silva, N.L. All Trypanosoma cruzi developmental forms present lysosome-related organelles (2008), Histochem. Cell Biol., 130, 1187-1198.
[Fricker 2008] Fricker, S.P.; Mosi, R.M.; Cameron, B.R.; Baird, I.; Zhu, Y.; Anastassov, V.; Cox, J.; Doyle, P.S.; Hansell, E.; Lau, G.; Langille, J.; Olsen, M.; Qin, L.; Skerlj, R.; Wong, R.S.; Santucci, Z.; McKerrow, J.H. Metal compounds for the treatment of parasitic diseases (2008), J. Inorg. Biochem., 102, 1839-1845.
[Pereira 2009] Pereira, F.M.; Elias, C.G.; dAvila-Levy, C.M.; Branquinha, M.H.; Santos, A.L. Cysteine peptidases in Herpetomonas samuelpessoai are modulated by temperature and dimethylsulfoxide-triggered differentiation (2009), Parasitology, 136, 45-54.
[Ortiz 2009] Ortiz, P.A.; Maia da Silva, F.; Cortez, A.P.; Lima, L.; Campaner, M.; Pral, E.M.; Alfieri, S.C.; Teixeira, M.M. Genes of cathepsin L-like proteases in Trypanosoma rangeli isolates: markers for diagnosis, genotyping and phylogenetic relationships (2009), Acta Trop., 112, 249-259.
[Pizzo 2011] Pizzo, C.; Saiz, C.; Talevi, A.; Gavernet, L.; Palestro, P.; Bellera, C.; Blanch, L.B.; Benitez, D.; Cazzulo, J.J.; Chidichimo, A.; Wipf, P.; Mahler, S.G. Synthesis of 2-hydrazolyl-4-thiazolidinones based on multicomponent reactions and biological evaluation against Trypanosoma cruzi (2011), Chem. Biol. Drug Des., 77, 166-172.
[Borchhardt 2010] Borchhardt, D.; Mascarello, A.; Chiaradia, L.; Nunes, R.; Oliva, G.; Yunes, R.; Andricopulo, A. Biochemical evaluation of a series of synthetic chalcone and hydrazide derivatives as novel inhibitors of cruzain from Trypanosoma cruzi (2010), J. Braz. Chem. Soc., 21, 142-150.
[Trossini 2010a] Trossini, G.; Malvezzi, A.; Amaral, A.; Rangel-Yagui, C.; Izidoro, M.; Cezari, M.; Juliano, L.; Chin, C.; Menezes, C.; Ferreira, E. Cruzain inhibition by hydroxymethylnitrofurazone and nitrofurazone: Investigation of a new target in Trypanosoma cruzi (2010), J. Enzyme Inhib. Med. Chem., 25, 62-67.
[Trossini 2010b] Trossini, G.; Chin, C.; de Souza Menezes, C.; Ferreira, E. Molecular modeling suggests cruzain specificity for peptide primaquine prodrugs (2010), Lett. Drug Des. Discov., 7, 528-533.
[Doyle 2011] Doyle, P.S.; Zhou, Y.M.; Hsieh, I.; Greenbaum, D.C.; McKerrow, J.H.; Engel, J.C. The Trypanosoma cruzi protease cruzain mediates immune evasion (2011), PLoS Pathog., 7, e1002139.
[Merlino 2012] Merlino, A.; Benitez, D.; Campillo, N.; Páez, J.; Tinoco, L.; González, M.; Cerecetto, H. Amidines bearing benzofuroxan or benzimidazole 1,3-dioxide core scaffolds as Trypanosoma cruzi-inhibitors: Structural basis for their interactions with cruzipain (2012), MedChemComm, 3, 90-101.
[Uehara 2012] Uehara, L.A.; Moreira, O.C.; Oliveira, A.C.; Azambuja, P.; Lima, A.P.; Britto, C.; dos Santos, A.L.; Branquinha, M.H.; dAvila-Levy, C.M. Cruzipain promotes Trypanosoma cruzi adhesion to Rhodnius prolixus midgut (2012), PLoS Negl. Trop. Dis., 6, e1958.
[Arafet 2015] Arafet, K.; Ferrer, S.; Moliner, V. First quantum mechanics/molecular mechanics studies of the inhibition mechanism of cruzain by peptidyl halomethyl ketones (2015), Biochemistry, 54, 3381-3391 .
[Zhai 2018] Zhai, X.; Meek, T.D. Catalytic mechanism of cruzain from Trypanosoma cruzi as determined from solvent kinetic isotope effects of steady-state and pre-steady-state kinetics (2018), Biochemistry, 57, 3176-3190 .
[Cianni 2018] Cianni, L.; Sartori, G.; Rosini, F.; De Vita, D.; Pires, G.; Lopes, B.R.; Leitao, A.; Burtoloso, A.C.B.; Montanari, C.A. Leveraging the cruzain S3 subsite to increase affinity for reversible covalent inhibitors (2018), Bioorg. Chem., 79, 285-292 .
[Espindola 2015] Espindola, J.W.; Cardoso, M.V.; Filho, G.B.; Oliveira E Silva, D.A.; Moreira, D.R.; Bastos, T.M.; Simone, C.A.; Soares, M.B.; Villela, F.S.; Ferreira, R.S.; Castro, M.C.; Pereira, V.R.; Murta, S.M.; Sales Junior, P.A.; Romanha, A.J.; Leite, A.C. Synthesis and structure-activity relationship study of a new series of antiparasitic aryloxyl thiosemicarbazones inhibiting Trypanosoma cruzi cruzain (2015), Eur. J. Med. Chem., 101, 818-835 .
[Herrera-Mayorga 2019] Herrera-Mayorga, V.; Lara-Ramirez, E.E.; Chacon-Vargas, K.F.; Aguirre-Alvarado, C.; Rodriguez-Paez, L.; Alcantara-Farfan, V.; Cordero-Martinez, J.; Nogueda-Torres, B.; Reyes-Espinosa, F.; Bocanegra-Garcia, V.; Rivera, G. Structure-based virtual screening and in vitro evaluation of new Trypanosoma cruzi cruzain inhibitors (2019), Int. J. Mol. Sci., 20, E1742 .